Reaction: (S)-eriodictyol (MNXM1326) + an oxidized flavin (MNXM729100) + H2O (WATER) = a reduced flavin (MNXM728238) + O2 (MNXM735438) + (2S)-naringenin (MNXM738152)
Not balanced or not checked.

The same reaction in each source database:
- MetaCyc: (2S)-naringenin + dioxygen + a reduced [NADPH-hemoprotein reductase] => (2S)-eriodictyol + an oxidized [NADPH-hemoprotein reductase] + H2O + H+

Names: naringenin 3'-hydroxylase; flavonoid 3'-monooxygenase
EC numbers: 1.14.14.82 (flavonoid 3'-monooxygenase)
Source identifiers: MetaCyc RXN-7652
MetaNetX MNXR147665
